# Vinorelbine tartrate (USP)
KEGG drug D01935
Also called: Vinorelbine ditartrate (JAN); KW 2307; Navelbine (TN)

[Properties]
- Formula: C45H54N4O8. (C4H6O6)2
- Exact mass: 1078.4270
- Mol weight: 1079.10

[Efficacy]
- Antineoplastic, Tubulin polymerization inhibitor

[Diseases]
- Non-small cell lung cancer

[Pathways of the targets]
- Gap junction (hsa04540)

[Metabolism]
- Enzyme: CYP3A4

[Class]
- Antineoplastic
- DG01965  Vinca alkaloid antineoplastic
- Metabolizing enzyme substrate
- DG01633  CYP3A/CYP3A4 substrate
- DG02913  CYP3A4 substrate

[Classification]
- Anatomical Therapeutic Chemical (ATC) classification > L ANTINEOPLASTIC AND IMMUNOMODULATING AGENTS > L01 ANTINEOPLASTIC AGENTS > L01C PLANT ALKALOIDS AND OTHER NATURAL PRODUCTS > L01CA Vinca alkaloids and analogues > L01CA04 Vinorelbine
- Therapeutic category of drugs in Japan > 4  Agents affecting cellular function > 42  Antineoplastics > 424  Plant extract preparations > 4240  Plant extract preparations
- Drug groups > Antineoplastic > DG01965  Vinca alkaloid antineoplastic > DG00692  Vinorelbine
- Drug groups > Metabolizing enzyme substrate > DG01633  CYP3A/CYP3A4 substrate > DG02913  CYP3A4 substrate > DG00692  Vinorelbine
- Target-based classification of drugs > Not elsewhere classified > Cellular process > Cytoskeleton > TUBB
- Drug metabolizing enzymes and transporters [br08309.html] > Drug metabolizing enzymes

[Comment]
- Semisynthetic vinblastine derivative
- Therapeutic category: 4240
- ATC code: L01CA04
- Chemical structure group: DG00692
- Product (DG00692): D01935<JP/US>

[Cross-references]
- CAS: 125317-39-7
- PubChem: 7848997
- ChEBI: 32296
- LigandBox: D01935
- J-GLOBAL: J533.816F
